Tumor necrosis factor-related apoptosis-inducing ligand (TRAIL)/death receptor signaling in the regulation of apoptosis and metastasis of cancer cells
Regulation of Cancer Metastasis by TRAIL/Death Receptor Signaling. You-Take Oh, et al. Biomolecules. 2021 Apr;11(4):499. PMC8065657, F1

Tumor necrosis factor-related apoptosis-inducing ligand (TRAIL)/death receptor signaling in the regulation of apoptosis and metastasis of cancer cells. (A) Under normal apoptotic conditions (e.g., in cancer cells sensitive to TRAIL with activated death receptor pathway), TRAIL ligation with its death receptors (DR4 and DR5) or an agonistic antibody binding to a corresponding death receptor (DR4 or DR5) on the surface of cancer cells induces the formation of the death-inducing signaling complex (DISC) involving Fas-associated death domain (FADD) recruitment of pro-caspase-8 via its death effector domain, resulting in caspase-8 or -10 activation followed by cleavage and activation of caspase-3, -6, and -7, and eventual execution of apoptosis or anoikis. This mechanism restricts the formation of the metastasis and invasion signaling complex (MISC) and subsequently suppresses cell invasion and metastasis. When TRAIL/death receptors are inhibited or their functions are compromised, available FADD and caspase-8 may recruit and stabilize TNF-receptor-associated factor (TRAF)2 with the help of S1P, resulting in enhanced TRAF2 polyubiquitination and activation, likely through a self-ubiquitination mechanism. This will further lead to activation of ERK/JNK/AP-1 signaling and NF-κB activation, which activates MMPs (e.g., MMP1) and enhances the release of inflammatory cytokines (e.g., monocyte chemoattractant protein 1 (MCP1)) that promote invasion and metastasis of cancer cells. MCP1 may induce monocyte chemotactic protein-induced protein-1 (MCPIP1) expression, leading to a reduction in DR5 levels, including cell surface DR5; this favors MISC formation and metastasis. (B) In TRAIL-insensitive cells, TRAIL treatment will induce the formation of a second signaling complex or FADDosome, resulting in the activation of multiple protein kinases such as NF-κB, JNK, p38, ERK, and Src that are involved in the positive regulation of invasion and metastasis of cancer cells. In KRAS-mutated cancer cells, TRAIL/DR5 activation can activate the Rac1/PI3K/Akt axis, promoting cell invasion and metastasis. RIPK1, receptor-interacting serine/threonine-protein kinase 1. DR, death receptor.

Automatic matches of the figure's words to Homo sapiens gene names (unchecked): RAC1, TRAF2, RIPK1, MMP1, SRC, STAT3, FADD, SPHK1
Automatic matches of the figure's words to Mus musculus gene names (unchecked): Rac1, Traf2, Ripk1, Src, Stat3, Fadd, Sphk1
